Rod cGMP-specific 3',5'-cyclic phosphodiesterase subunit beta (gene PDE6B, UniProt P23439, BMDBP00431)

Organism: Bos taurus
Type: enzyme
EC: 3.1.4.35
General function: Involved in 3',5'-cyclic-GMP phosphodiesterase activity
Specific function: This protein participates in processes of transmission and amplification of the visual signal. Necessary for the formation of a functional phosphodiesterase holoenzyme.

Associated metabolites
Cyclic GMP; Guanosine monophosphate